Sost
Organism: Mus musculus
Protein name: Sclerostin

Receptors in cell-cell communication lists:
Lrp5 (Low-density lipoprotein receptor-related protein 5): listed by Baccin 2020, Cain 2020, CellTalkDB, ConnectomeDB2025, LIANA mouse consensus, NicheNet v1, OmniPath ligrecextra, Skelly 2018, Yuzwa 2016; inferred from the human pair; stimulation; ecm ligand; curators' verdict: not expressed; PMID 15778503, 15908424, 22696217, 21944579, 33961781
Lrp6 (Low-density lipoprotein receptor-related protein 6): listed by Baccin 2020, Cain 2020, CellTalkDB, ConnectomeDB2025, LIANA mouse consensus, NicheNet v1, Skelly 2018, Yuzwa 2016; inferred from the human pair; ecm ligand; curators' verdict: not expressed; PMID 15778503, 17002572
Lrp4 (Low-density lipoprotein receptor-related protein 4): listed by ConnectomeDB2025, LIANA mouse consensus; inferred from the human pair; PMID 19936252
A0A0N4SUL9: listed by OmniPath ligrecextra; stimulation; PMID 15908424, 21944579, 33097721, 15778503, 22696217, 33961781
Nrp1 (Neuropilin-1): listed by NicheNet v1; predicted
Q8BQD1: listed by OmniPath ligrecextra; inhibition
Wnt1 (Proto-oncogene Wnt-1): listed by OmniPath ligrecextra; inhibition
Wnt10a (Protein Wnt-10a): listed by OmniPath ligrecextra; inhibition
Wnt10b (Protein Wnt-10b): listed by OmniPath ligrecextra; inhibition
Wnt16 (Protein Wnt-16): listed by OmniPath ligrecextra; inhibition
Wnt2 (Protein Wnt-2): listed by OmniPath ligrecextra; inhibition
Wnt2b (Protein Wnt-2b): listed by OmniPath ligrecextra; inhibition
Wnt3 (Proto-oncogene Wnt-3): listed by OmniPath ligrecextra; inhibition
Wnt3a (Protein Wnt-3a): listed by OmniPath ligrecextra; inhibition
Wnt4 (Protein Wnt-4): listed by OmniPath ligrecextra; inhibition
Wnt6 (Protein Wnt-6): listed by OmniPath ligrecextra; inhibition
Wnt7a (Protein Wnt-7a): listed by OmniPath ligrecextra; inhibition
Wnt7b (Protein Wnt-7b): listed by OmniPath ligrecextra; inhibition
Wnt8a (Protein Wnt-8a): listed by OmniPath ligrecextra; inhibition
Wnt9a (Protein Wnt-9a): listed by OmniPath ligrecextra; inhibition
Wnt9b (Protein Wnt-9b): listed by OmniPath ligrecextra; inhibition